Reaction: Phosphatidylglycerol (dioctadec-9-enoyl, n-C18 1) + phosphate = Phosphatidylglycerophosphate (dioctadec-9-enoyl, n-C18 1) + H2O
Not balanced or not checked.

The same reaction in each source database:
- BiGG: Phosphate + Phosphatidylglycerol (dioctadec-9-enoyl, n-C18 1) = H2O H2O + Phosphatidylglycerophosphate (dioctadec-9-enoyl, n-C18 1)

Names: Phosphatidylglycerol phosphate phosphatase (n-C18 1)

Source identifiers: BiGG PGPP181_9
MetaNetX MNXR102570
